Causal activity model. Organism: Drosophila melanogaster.

1. glucokinase activity, enabled by Hex-A [direct assay: PMID 6768723]
   occurs in: cytosol [GO_REF:0000024]
   output: D-glucopyranose 6-phosphate(2-) [PMID 6768723]
   part of: glycolytic process [PMID 17159148]

2. glucose-6-phosphate dehydrogenase activity, enabled by G6pd [mutant phenotype: PMID 18809674]
   NADP(3-) + D-glucopyranose 6-phosphate(2-) => NADPH(4-) + 6-O-phosphonato-D-glucono-1,5-lactone(2-) [FB:FBrf0206887, PMID 18809674]
   occurs in: cytosol [GO_REF:0000024]
   part of: pentose-phosphate shunt, oxidative branch [PMID 4149211]

3. 6-phosphogluconolactonase activity, enabled by Pgls [direct assay: PMID 105716]
   6-O-phosphonato-D-glucono-1,5-lactone(2-) => 6-phosphonatooxy-D-gluconate
   occurs in: cytosol [GO_REF:0000111]
   part of: pentose-phosphate shunt, oxidative branch [PMID 105716]

4. phosphogluconate dehydrogenase (decarboxylating) activity, enabled by Pgd [direct assay: PMID 5972220]
   6-phosphonatooxy-D-gluconate + NADP(3-) => D-ribulose 5-phosphate(2-) + NADPH(4-)
   occurs in: cytosol [GO_REF:0000024]
   part of: pentose-phosphate shunt, oxidative branch [PMID 817945]

5. ribose-5-phosphate isomerase activity, enabled by Rpi [direct assay: PMID 4149211]
   D-ribulose 5-phosphate(2-) => aldehydo-D-ribose 5-phosphate(2-)
   occurs in: cytosol [GO_REF:0000024]
   part of: pentose-phosphate shunt, non-oxidative branch [PMID 4149211]

6. D-ribulose-phosphate 3-epimerase activity, enabled by Rpe [direct assay: PMID 4149211]
   D-ribulose 5-phosphate(2-) => D-xylulose 5-phosphate(2-)
   occurs in: cytosol [GO_REF:0000024]
   part of: pentose-phosphate shunt, non-oxidative branch [PMID 4149211]

7. transketolase activity, enabled by Tkt [sequence similarity: GO_REF:0000024]
   D-xylulose 5-phosphate(2-) + aldehydo-D-ribose 5-phosphate(2-) => sedoheptulose 7-phosphate(2-) + D-glyceraldehyde 3-phosphate(2-) [FB:FBrf0255270, GO_REF:0000024]
   occurs in: cytosol [PMID 25294944]
   part of: pentose-phosphate shunt, non-oxidative branch [GO_REF:0000024]

8. transaldolase activity, enabled by Taldo [direct assay: PMID 12459274]
   sedoheptulose 7-phosphate(2-) + D-glyceraldehyde 3-phosphate(2-) => beta-D-fructofuranose 6-phosphate(2-) + D-erythrose 4-phosphate(2-)
   occurs in: cytosol [PMID 12459274]
   part of: pentose-phosphate shunt, non-oxidative branch [GO_REF:0000024]

9. transketolase activity, enabled by Tkt [sequence similarity: GO_REF:0000024]
   D-erythrose 4-phosphate(2-) + D-xylulose 5-phosphate(2-) => D-glyceraldehyde 3-phosphate(2-) + beta-D-fructofuranose 6-phosphate(2-) [FB:FBrf0255270, GO_REF:0000024]
   occurs in: cytosol [PMID 25294944]
   part of: pentose-phosphate shunt, non-oxidative branch [GO_REF:0000024]

Gene products: G6pd, Hex-A, Pgd, Pgls, Rpe, Rpi, Taldo, Tkt

Model: Pentose-phosphate shunt (Dmel)
Contains both he oxidative and non-oxidative branches